One subsystem of Moore2023 - Gloeocapsopsis dulcis model  (BioModels MODEL2303050001), a genome-scale metabolic model of Gloeocapsopsis dulcis: 6 reactions.
The model assigns no subsystems; reactions are grouped by the KEGG pathway of their KEGG reaction, so a group may be only a fragment of its pathway.

1. pyridoxine 5'-phosphate synthase, EC 2.6.99.2
   1-deoxy-D-xylulose5-phosphate + 3-Amino-2-oxopropyl phosphate → 2 H2O + Phosphate + H+ + Pyridoxine phosphate  (cytosol)

2. Pyridoxine 5-phosphate:oxygen oxidoreductase (deaminating), EC 1.4.3.5
   O2 + Pyridoxine phosphate → Pyridoxal phosphate + H2O2  (cytosol)

3. O-Phospho-4-hydroxy-L-threonine phospho-lyase (adding water), EC 4.2.3.1
   H2O + 4-(Phosphonooxy)-threonine → Phosphate + 4-Hydroxy-L-threonine  (cytosol)

4. Pyridoxal 5-phosphate synthase
   Glyceraldehyde3-phosphate + D-Ribulose5-phosphate + L-Glutamine → L-Glutamate + 3 H2O + H+ + Pyridoxal phosphate + Phosphate  (cytosol)

5. NAD-dependent threonine 4-phosphate dehydrogenase, EC 1.1.1.262
   NAD + 4-(Phosphonooxy)-threonine ⇌ NADH + H+ + 2-Amino-3-oxo-4-phosphonooxybutyrate  (cytosol)

6. Pyridoxamine-5'-phosphate:oxygen oxidoreductase (deaminating), EC 1.4.3.5
   H2O + O2 + Pyridoxamine phosphate → NH3 + Pyridoxal phosphate + H2O2  (cytosol)

Subsystem: Vitamin B6 metabolism